Htra2 (MGI:MGI:1928676)
Organism: Mus musculus
Type: Gene Ontology causal activity model

Annotated activities:
- Htra2 acts causally upstream of or within forebrain development (results in development of corpus striatum) [mutant phenotype: PMID 15509788]
- Htra2 acts causally upstream of or within regulation of multicellular organism growth [mutant phenotype: PMID 15509788]
- Htra2 acts causally upstream of or within neuron development (occurs in spinal cord; results in development of motor neuron) [mutant phenotype: PMID 8325640]
- Htra2 acts causally upstream of or within adult locomotory behavior [mutant phenotype: PMID 15509788]
- Htra2 acts causally upstream of or within mitochondrion organization (occurs in CNS neuron (sensu Vertebrata); occurs in cerebral cortex) [mutant phenotype: PMID 15574596]
- Htra2 acts causally upstream of or within adult walking behavior [mutant phenotype: PMID 8325640]
- Htra2 acts causally upstream of or within intrinsic apoptotic signaling pathway (occurs in cerebral cortex; occurs in CNS neuron (sensu Vertebrata)) [mutant phenotype: PMID 15509788]
Other statements:
- Htra2 (located in mitochondrial intermembrane space) [sequence orthology: PMID 15044455]
- Htra2 (located in mitochondrion (part of brain)) [high throughput direct assay: PMID 14651853]
- Htra2 (located in mitochondrion (part of liver)) [high throughput direct assay: PMID 14651853]
- Htra2 (located in mitochondrion (part of metanephros)) [high throughput direct assay: PMID 14651853]
- Htra2 (located in mitochondrion) [high throughput direct assay: PMID 18614015]